MIF signalling
Organism: Homo sapiens
Source: CellChatDB v2

Ligand -> receptor pairs (+ joins subunits):
1. MIF -> CD74+CXCR4 (secreted signaling; PMID 29637711, 24760155)
2. MIF -> CD74+CD44 (secreted signaling; PMID 29637711, 26175090)
3. MIF -> CD74+CXCR2 (secreted signaling; PMID 29637711, 26175090)
4. MIF -> ACKR3 (secreted signaling; PMID 26175090)

Ligand-side genes: MIF (Macrophage migration inhibitory factor)
Receptor genes: ACKR3 (Atypical chemokine receptor 3); CD44 (CD44 antigen); CD74 (HLA class II histocompatibility antigen gamma chain); CXCR2 (C-X-C chemokine receptor type 2); CXCR4 (C-X-C chemokine receptor type 4)